Peptidyl amide (cpd12041) in ModelSEED biochemistry

formula C4H8N3O2R2, charge 1, mass 131.0

Synonyms: PEPTIDAMIDE-CPD; a [protein]-amide; a peptidyl amide

KEGG C02179; MetaCyc PEPTIDAMIDE-CPD

Formed in:
- CPD-8528 <=> Glyoxalate + Peptidyl amide (rxn06514, EC 4.3.2.5, EC-4.3.2.5)
- peptidylamidoglycolate <=> Glyoxalate + H+ + Peptidyl amide (rxn20515, EC 4.3.2.5)
- Peptidyl(2-hydroxyglycine) <=> Glyoxalate + Peptidyl amide (rxn48574)